MNXR119934: reaction in the MetaNetX namespace

Reaction: 2 thioacrolein (MNXM13030) = 2-vinyl-[4H]-1,3-dithin (MNXM14360)
Mass and charge balanced.
Compounds:
- thioacrolein (MNXM13030; chebi:59787), C3H4S, charge 0, SMILES C=CC=S
- 2-vinyl-[4H]-1,3-dithin (MNXM14360; metacycM:CPD-9295), C6H8S2, charge 0, SMILES C=CC1SC=CCS1

The same reaction in each source database:
- MetaCyc RXN-16197: 2 thioacrolein => 2-vinyl-[4H]-1,3-dithin
- ModelSEED rxn41302: 2 prop-2-enethial = 2-vinyl-[4H]-1,3-dithin
